MNXR194264: reaction in the MetaNetX namespace

Reaction: N-acetyl-beta-D-6-sulfogalactosaminyl-(1->4)-alpha-L-iduronyl-(1->3)-N-acetyl-D-6-sulfogalactosamine + H2O = alpha-L-iduronyl-(1->3)-N-acetyl-D-6-sulfogalactosamine + N-acetyl-beta-D-galactosamine 6-sulfate
Mass and charge balanced.

The same reaction in each source database:
- Rhea 64384: N-acetyl-beta-D-6-sulfogalactosaminyl-(1->4)-alpha-L-iduronyl-(1->3)-N-acetyl-D-6-sulfogalactosamine + H2O = alpha-L-iduronyl-(1->3)-N-acetyl-D-6-sulfogalactosamine + N-acetyl-D-6-sulfogalactosamine
